Trip6: innate immunity interactions
Curated in InnateDB. Organism: Mus musculus.

- LPAR2 physically interacts with Trip6 (physical interaction). anti tag coimmunoprecipitation, fibroblast, embryonic fibroblast cell line, PMID 14688263